Pathway: glycine biosynthesis
Organism: Desulfitobacterium hafniense (strain DSM 10664 / DCB-2)

Class: Amino-acid biosynthesis

Sub-pathway: glycine from L-serine
Step 1 of 1: Serine hydroxymethyltransferase, gene glyA (Dhaf_4826), UniProt B8FZ69, EC 2.1.2.1
  (6R)-5,10-methylene-5,6,7,8-tetrahydrofolate + glycine + H2O = (6S)-5,6,7,8-tetrahydrofolate + L-serine [RHEA:15481]
  Cofactors: pyridoxal 5'-phosphate
  Location: Cytoplasm
  Evidence for the pathway: by sequence model
